NBPF22P (Homo sapiens): relations recorded in Comparative Toxicogenomics Database

NBPF22P is affected by benzo[a]pyrene [PMID 27901495]; cyclosporin A [PMID 27989131]; triclosan [PMID 30510588].